Organism: Escherichia coli O45:K1 (strain S88 / ExPEC)

Sub-pathway: L-threonine from L-aspartate
Step 4 of 5: Homoserine kinase, gene thrB (ECS88_0003), UniProt B7M9R6, EC 2.7.1.39
  L-homoserine + ATP = O-phospho-L-homoserine + ADP + H(+) [RHEA:13985]
  Location: Cytoplasm
  Function: Catalyzes the ATP-dependent phosphorylation of L-homoserine to L-homoserine phosphate.
  Evidence for the pathway: by sequence model

Pathway: L-threonine biosynthesis (amino-acid biosynthesis) in Escherichia coli O45:K1 (strain S88 / ExPEC).
